Automatic matches of the figure's words to Homo sapiens gene names (unchecked): IGF1, EGR1, EGR2, FOS

Caption: Cellular responses induced by IGF signaling pathway in pulmonary fibrosis. IGF-1 is produced by alveolar macrophages (AMs) and fibroblasts. IGF-1 activates fibroblast via PI3K/Akt and MAPK signaling and leads to fibroblast-myofibroblast transition via PI3K/Akt, MAPK, EGR1/2, and FOS signaling. Transition of type II alveolar epithelial cells to fibroblast-like cells is mediated by IGF-1-induced ERK activation. IGF-1 mediates alternative activation of alveolar macrophages, generating type 2-activated macrophages. Except for fibroblasts and myofibroblasts, EMT-generated fibroblast-like cells and alternative type 2-activated macrophages are all capable of producing extracellular matrix (ECM) and profibrotic signals.
Paper: Insulin-Like Growth Factor-1 Signaling in Lung Development and Inflammatory Lung Diseases. Zheng Wang, et al. Biomed Res Int. 2018;2018:6057589. PMC6029485, F2
Pathway figure: IGF signaling pathway in pulmonary fibrosis
